2-carboxy-1,4-naphthoquinol biosynthesis (MetaCyc pathway; reactions matched in BKMS-react)

- isochorismate synthase (EC 5.4.4.2) [Escherichia coli K-12 entC, menF; Arabidopsis thaliana ICS1, ICS2; Bacillus subtilis subsp. subtilis str. 168 dhbC, menF]: chorismate = isochorismate
   note: natural substrates
   ids: KEGG R01717; MetaCyc ISOCHORSYN-RXN; SABIO-RK 1829; BRENDA BR44348
- 2-succinyl-5-enolpyruvyl-6-hydroxy-3-cyclohexene-1-carboxylic-acid synthase (EC 2.2.1.9) [Escherichia coli K-12 menD; Arabidopsis thaliana PHYLLO; Bacillus subtilis subsp. subtilis str. 168 menD]: isochorismate + 2-oxoglutarate = 5-enolpyruvoyl-6-hydroxy-2-succinyl-cyclohex-3-ene-1-carboxylate + CO2
   note: natural substrates
   ids: KEGG R08165; MetaCyc 2.5.1.64-RXN; SABIO-RK 12389; BRENDA BR48908
- 2-succinyl-6-hydroxy-2,4-cyclohexadiene-1-carboxylate synthase (EC 4.2.99.20) [Escherichia coli K-12 menH; Arabidopsis thaliana PHYLLO; Bacillus subtilis subsp. subtilis str. 168 menH]: 5-enolpyruvoyl-6-hydroxy-2-succinylcyclohex-3-ene-1-carboxylate = (1R,6R)-6-hydroxy-2-succinylcyclohexa-2,4-diene-1-carboxylate + pyruvate
   note: SHCHC synthase; natural substrates
   ids: KEGG R08166; MetaCyc RXN-9310; SABIO-RK 16158; BRENDA BR48915
- o-succinylbenzoate synthase (EC 4.2.1.113) [Escherichia coli K-12 menC; Arabidopsis thaliana PHYLLO; Bacillus subtilis subsp. subtilis str. 168 menC]: (1R,6R)-6-hydroxy-2-succinylcyclohexa-2,4-diene-1-carboxylate = 2-succinylbenzoate + H2O
   note: natural substrates
   ids: KEGG R04031; MetaCyc O-SUCCINYLBENZOATE-COA-SYN-RXN; SABIO-RK 3766; BRENDA BR48469,BS368326
- O-succinylbenzoate-CoA ligase (EC 6.2.1.26) [Escherichia coli K-12 menE; Arabidopsis thaliana AAE14; Bacillus subtilis subsp. subtilis str. 168 menE]: ATP + 2-succinylbenzoate + CoA = AMP + diphosphate + 4-(2-carboxyphenyl)-4-oxobutanoyl-CoA
   note: natural substrates
   ids: KEGG R04030; MetaCyc O-SUCCINYLBENZOATE-COA-LIG-RXN; BRENDA BR48386,BS363640
- 1,4-dihydroxy-2-naphthoyl-CoA synthase (EC 4.1.3.36) [Escherichia coli K-12 menB; Arabidopsis thaliana MENB; Bacillus subtilis subsp. subtilis str. 168 menB]: 4-(2-carboxyphenyl)-4-oxobutanoyl-CoA = 1,4-dihydroxy-2-naphthoyl-CoA + H2O
   note: 1,4-dihydroxy-2-naphthoyl-CoA synthase; natural substrates
   ids: KEGG R07263; MetaCyc NAPHTHOATE-SYN-RXN; BRENDA BR11624,BS416184
- 1,4-dihydroxy-2-naphthoyl-CoA hydrolase (EC 3.1.2.28) [Escherichia coli K-12 menI]: 1,4-dihydroxy-2-naphthoyl-CoA + H2O = 1,4-dihydroxy-2-naphthoate + CoA
   note: natural substrates
   ids: KEGG R07262; MetaCyc RXN-9311; BRENDA BR49261
Gene names in square brackets are Swiss-Prot proteins with that EC number.